EC 3.1.1.1: carboxylesterase (BRENDA) (part 9 of 22)
Reaction: a carboxylic ester + H2O = an alcohol + a carboxylate

Wheelock, C.E.; Miller, J.L.; Miller, M.J.; Phillips, B.M.; Huntley, S.A.; Gee, S.J.; Tjeerdema, R.S.; Hammock, B.D. Use of carboxylesterase activity to remove pyrethroid-associated toxicity to Ceriodaphnia dubia and Hyalella azteca in toxicity identification evaluations (2006), Environ. Toxicol. Chem., 25, 973-984.
Organisms: Sus scrofa
Protein: commercial product
Substrates and products: ethyl butanoate + H2O -> butanoate + ethanol
Inhibitors (-): 1,1,1-trifluoro-3-octylthiol-propan-2-one; enzyme is not significantly inhibited by metals in river water
Source tissue: liver
Application: environmental protection (use of enzyme to remove permethrin- and bifenthrin-associated toxicity to Ceriodaphna dubia and Hyalella axteca in a variety of matrices, including laboratory water, river water, river interstitial water, municipal effluent and seawater)

Suzuki, Y.; Miyamoto, K.; Ohta, H. A novel thermostable esterase from the thermoacidophilic archaeon Sulfolobus tokodaii strain 7. (2004), FEMS Microbiol. Lett., 236, 97-102.
Organisms: Sulfurisphaera tokodaii, Sulfurisphaera tokodaii 7
Protein: ST0071 (Q976W8) [Sulfurisphaera tokodaii, Sulfurisphaera tokodaii 7]
Substrates and products: 4-nitrophenyl butanoate + H2O -> 4-nitrophenol + butanoate [Sulfurisphaera tokodaii]; 4-nitrophenyl butyrate + H2O -> 4-nitrophenol + butyrate [Sulfurisphaera tokodaii, Sulfurisphaera tokodaii 7]; 4-nitrophenyl hexanoate + H2O -> 4-nitrophenol + hexanoate (31.6% of the activity with 4-nitrophenyl butyrate) [Sulfurisphaera tokodaii, Sulfurisphaera tokodaii 7]; 4-nitrophenyl hexanoate + H2O -> 4-nitrophenol + hexanoate (31.5% of the activity compared to 4-nitrophenyl butyrate) [Sulfurisphaera tokodaii, Sulfurisphaera tokodaii 7]; 4-nitrophenyl octanoate + H2O -> 4-nitrophenol + octanoate (16.7% of the activity with 4-nitrophenyl butyrate) [Sulfurisphaera tokodaii, Sulfurisphaera tokodaii 7]; 4-nitrophenyl octanoate + H2O -> 4-nitrophenol + octanoate (16.7% of the activity compared to 4-nitrophenyl butyrate) [Sulfurisphaera tokodaii, Sulfurisphaera tokodaii 7]
KM: 0.53 mM for 4-nitrophenyl butyrate [Sulfurisphaera tokodaii]; 0.59 mM for 4-nitrophenyl hexanoate [Sulfurisphaera tokodaii]; 0.63 mM for 4-nitrophenyl octanoate [Sulfurisphaera tokodaii]; 25.2 mM for 4-nitrophenyl octanoate (pH 7.5, 70°C) [Sulfurisphaera tokodaii]; 44.7 mM for 4-nitrophenyl hexanoate (pH 7.5, 70°C) [Sulfurisphaera tokodaii]; 127 mM for 4-nitrophenyl butanoate (pH 7.5, 70°C) [Sulfurisphaera tokodaii]
kcat: 25.2 s-1 for 4-nitrophenyl octanoate [Sulfurisphaera tokodaii]; 25.2 s-1 for 4-nitrophenyl octanoate (pH 7.5, 70°C) [Sulfurisphaera tokodaii]; 44.7 s-1 for 4-nitrophenyl hexanoate [Sulfurisphaera tokodaii]; 44.7 s-1 for 4-nitrophenyl hexanoate (pH 7.5, 70°C) [Sulfurisphaera tokodaii]; 127 s-1 for 4-nitrophenyl butyrate [Sulfurisphaera tokodaii]; 127 s-1 for 4-nitrophenyl butanoate (pH 7.5, 70°C) [Sulfurisphaera tokodaii]
kcat/KM: 25.2 mM-1 s-1 for 4-nitrophenyl octanoate (pH 7.5, 70°C) [Sulfurisphaera tokodaii]; 44.7 mM-1 s-1 for 4-nitrophenyl hexanoate (pH 7.5, 70°C) [Sulfurisphaera tokodaii]; 127 mM-1 s-1 for 4-nitrophenyl butanoate (pH 7.5, 70°C) [Sulfurisphaera tokodaii]
Specific activity: 43.2 µmol/min/mg [Sulfurisphaera tokodaii]; 43.2 µmol/min/mg (pH 7.5, 70°C) [Sulfurisphaera tokodaii]
Subunits: x * 33810, calculated from sequence [Sulfurisphaera tokodaii]; x * 37000 (including a 3 kDa size increase by fusion tag), SDS-PAGE [Sulfurisphaera tokodaii]
Molecular weight: 33810 Da (x * 33810, calculated from sequence) [Sulfurisphaera tokodaii]; 37000 Da (x * 37000 (including a 3 kDa size increase by fusion tag), SDS-PAGE) [Sulfurisphaera tokodaii]
pH optimum: 7.5-8 [Sulfurisphaera tokodaii]
pH range: 4-9 (pH 4.0: about 60% of maximal activity, pH 9.0: about 80% of maximal activity) [Sulfurisphaera tokodaii]; 4-9 (pH 4.0: about 55% of maximal activity, pH 9.0: about 80% of maximal activity) [Sulfurisphaera tokodaii]
Temperature optimum: 70 °C [Sulfurisphaera tokodaii]; 70 °C (substrate: 4-nitrophenyl butyrate, 4-nitrophenyl hexanoate or 4-nitrophenyl octanoate) [Sulfurisphaera tokodaii]
Temperature range: 50-75 °C (50°C: about 50% of maximal activity, 75°C: about 90% of maximal activity) [Sulfurisphaera tokodaii]
Thermal stability: 80 °C (pH 7.5, 2 h, completely stable) [Sulfurisphaera tokodaii]; 80 °C (2 h, retains 10% of its activity) [Sulfurisphaera tokodaii]; 85 °C (half-life: 40 min) [Sulfurisphaera tokodaii]
Organic solvents: 1,4-dioxane (30%, about 60% inhibition, at 70°C, in 50 mM HEPES (pH 7.5) using 4-nitrophenyl butanoate as the substrate) [Sulfurisphaera tokodaii]; acetonitrile (30%, about 50% inhibition, at 70°C, in 50 mM HEPES (pH 7.5) using 4-nitrophenyl butanoate as the substrate) [Sulfurisphaera tokodaii]; dimethyl sulfoxide (30%, anout 90% inhibition, at 70°C, in 50 mM HEPES (pH 7.5) using 4-nitrophenyl butanoate as the substrate) [Sulfurisphaera tokodaii]; tert-butyl alcohol (20%, about 90% inhibition, at 70°C, in 50 mM HEPES (pH 7.5) using 4-nitrophenyl butanoate as the substrate) [Sulfurisphaera tokodaii]
Cloning: expressed as a fusion protein in Escherichia coli [Sulfurisphaera tokodaii]
Names used: STK_00710 (locus name) [Sulfurisphaera tokodaii]

Morana, A.; Di Prizito, N.; Aurilia, V.; Rossi, M.; Cannio, R. A carboxylesterase from the hyperthermophilic archaeon Sulfolobus solfataricus: cloning of the gene, characterization of the protein. (2002), Gene, 283, 107-115.
Organisms: Saccharolobus solfataricus, Saccharolobus solfataricus MT4
Substrates and products: 2-naphthyl acetate + H2O -> 2-naphthol + acetate [Saccharolobus solfataricus, Saccharolobus solfataricus MT4]; 4-nitrophenyl acetate + H2O -> 4-nitrophenol + acetate (at 37°C, 14% of the activity with pentanoyl-CoA) [Saccharolobus solfataricus, Saccharolobus solfataricus MT4]; 4-nitrophenyl butyrate + H2O -> 4-nitrophenol + butyrate (at 37°C, 74% of the activity with pentanoyl-CoA) [Saccharolobus solfataricus, Saccharolobus solfataricus MT4]; 4-nitrophenyl hexanoate + H2O -> 4-nitrophenol + hexanoate (at 37°C, 69% of the activity with pentanoyl-CoA) [Saccharolobus solfataricus]; 4-nitrophenyl pentanoate + H2O -> 4-nitrophenol + pentanoate [Saccharolobus solfataricus, Saccharolobus solfataricus MT4]; no activity with triolein [Saccharolobus solfataricus, Saccharolobus solfataricus MT4]
Inhibitors (-): dithiothreitol (1 mM, 35% inhibition) [Saccharolobus solfataricus]; phenylmethylsulfonyl fluoride (1 mM, complete inhibition) [Saccharolobus solfataricus]
Subunits: tetramer (4 * 32000, SDS-PAGE) [Saccharolobus solfataricus]; tetramer (4 * 33425, calculated from sequence) [Saccharolobus solfataricus]
Molecular weight: 32000 Da (4 * 32000, SDS-PAGE) [Saccharolobus solfataricus]; 33425 Da (4 * 33425, calculated from sequence) [Saccharolobus solfataricus]; 114000 Da (gel filtration) [Saccharolobus solfataricus]
pH optimum: 6.5-7 [Saccharolobus solfataricus]
Thermal stability: 70 °C (24 h, stable) [Saccharolobus solfataricus]; 80 °C (24 h, 50% loss of activity) [Saccharolobus solfataricus]; 90 °C (24 h, 85% loss of activity) [Saccharolobus solfataricus]
Cloning: expression in Escherichia coli [Saccharolobus solfataricus]
Purification: partial [Saccharolobus solfataricus]

Elmi, F.; Lee, H.T.; Huang, J.Y.; Hsieh, Y.C.; Wang, Y.L.; Chen, Y.J.; Shaw, S.Y.; Chen, C.J. Stereoselective esterase from Pseudomonas putida IFO12996 reveals alpha/beta hydrolase folds for D-beta-acetylthioisobutyric acid synthesis. (2005), J. Bacteriol., 187, 8470-8476.
Organisms: Pseudomonas putida, Pseudomonas putida IFO12996
Protein: Q3HWU8 (IFO12996) [Pseudomonas putida, Pseudomonas putida IFO12996]
Substrates and products: DL-methyl 2-chloropropionate + H2O -> ? (25% of the activity with methyl DL-beta-acetylthioisobutyrate) [Pseudomonas putida, Pseudomonas putida IFO12996]; DL-methyl 2-chloropropionate + H2O -> ? (as active as with methyl DL-beta-acetylthioisobutyrate) [Pseudomonas putida, Pseudomonas putida IFO12996]; ethyl DL-beta-acetylthioisobutyrate + H2O -> ? (40% of the activity with methyl DL-beta-acetylthioisobutyrate) [Pseudomonas putida, Pseudomonas putida IFO12996]; methyl DL-beta-acetylthioisobutyrate + H2O -> D-beta-acetylthioisobutyrate + methanol (produces D-beta-acetylthioisobutyrate with a degree of conversion of 49.5% and an enantiomeric excess value of 97.2% at an optimum pH of about 8-10 and an optimum temperature of about 57 to 67°C) [Pseudomonas putida, Pseudomonas putida IFO12996]; no activity with 2-hydroxyethyl DL-beta-acetylthioisobutyrate [Pseudomonas putida, Pseudomonas putida IFO12996]
Subunits: trimer (3 * 33000, SDS-PAGE) [Pseudomonas putida]
Molecular weight: 33000 Da (3 * 33000, SDS-PAGE) [Pseudomonas putida]
pH optimum: 8-10 [Pseudomonas putida]
Temperature optimum: 57-67 °C [Pseudomonas putida]
Crystal structure: hanging-drop vapor diffusion method, 1.6 A resolution [Pseudomonas putida]
Cloning: expression in Escherichia coli [Pseudomonas putida]

Wilhelm, S.; Gdynia, A.; Tielen, P.; Rosenau, F.; Jaeger, K.E. The autotransporter esterase EstA of Pseudomonas aeruginosa is required for rhamnolipid production, cell motility, and biofilm formation (2007), J. Bacteriol., 189, 6695-6703.
Organisms: Pseudomonas aeruginosa
Protein: isoform EstA
Localisation: membrane (autotransporter protein which exposes its catalytically active esterase domain on the cell surface)
Variants: overexpression of isoform EstA in wild-type background results in an increased production of rhamnolipids, whereas an enzyme deletion mutant produces only marginal amounts of rhamnolipids. In the deletion mutant, cellular motility and biofilm formation are also affected; S38A (catalytically inactive mutant, strains show defects in rhamnolipid production, swarming, swimming and twitching motility and biofilm formation)

Ross, M.K.; Crow, J.A. Human carboxylesterases and their role in xenobiotic and endobiotic metabolism (2007), J. Biochem. Mol. Toxicol., 21, 187-196.
Organisms: Homo sapiens
Protein: isoforms hCE1 and hCE2
Localisation: microsome (liver microsome. Isoform hCE1 protein is found in 46fold higher amounts than isoform hCE2. hCE2 protein expression in individual liver microsomes like expression of hCE1 shows little variation)
Source tissue: liver (liver microsome)

Lun, S.; Bishai, W.R. Characterization of a novel cell wall-anchored protein with carboxylesterase activity required for virulence in Mycobacterium tuberculosis (2007), J. Biol. Chem., 282, 18348-18356.
Organisms: Mycobacterium tuberculosis
Protein: isoform MT2282
Substrates and products: 4-methylumbelliferyl butanoate + H2O -> 4-methylumbelliferol + butanoate (enzyme activity in decreasing order: 4-methylumbelliferyl butanoate, 4-methylumbelliferyl heptanoate, 4-methylumbelliferyl oleate); 4-methylumbelliferyl heptanoate + H2O -> 4-methylumbelliferol + heptanoate (enzyme activity in decreasing order: 4-methylumbelliferyl butanoate, 4-methylumbelliferyl heptanoate, 4-methylumbelliferyl oleate); 4-methylumbelliferyl oleate + H2O -> 4-methylumbelliferol + oleate (enzyme activity in decreasing order: 4-methylumbelliferyl butanoate, 4-methylumbelliferyl heptanoate, 4-methylumbelliferyl oleate); alpha-naphthyl acetate + H2O -> alpha-naphthol + acetate (enzyme activity increases from acetate to propionate to butanoate substrate); alpha-naphthyl butanoate + H2O -> alpha-naphthol + butanoate (enzyme activity increases from acetate to propionate to butanoate substrate); alpha-naphthyl propionate + H2O -> alpha-naphthol + propionate (enzyme activity increases from acetate to propionate to butanoate substrate)
Inhibitors (-): dichlorvos; paraoxon
KM: 0.738 mM for 4-methylumbelliferyl butanoate (pH 7.0, 39°C)
Localisation: cell wall (associated to)
Post-translational modification: lipoprotein (lipoprotein associated with membrane, sequence analysis); proteolytic modification (sequence contains a N-terminal signal peptide)
Variants: D450A (complete loss of activity); H477A (complete loss of activity); enzyme deletion results in reduced colony-forming unit loads in lungs and spleen and less lung pathology in BALB/mouse aerosol infection. Intravenous infection of mice with mutant cells results in significantly delayed time to death; S215A (complete loss of activity)
Subunits: monomer (x * 54000, calculated)
Molecular weight: 54000 Da (PAGE)
pH optimum: 7
Temperature optimum: 39 °C
Temperature range: 37 °C (activity is 10% lower than at 39°C)
Cloning: expression as glutathione S-transferase fusion protein in Escherichia coli
Purification: recombinant protein
Names used: MT2282

Gershater, M.C.; Cummins, I.; Edwards, R. Role of a carboxylesterase in herbicide bioactivation in Arabidopsis thaliana (2007), J. Biol. Chem., 282, 21460-21466.
Organisms: Arabidopsis thaliana
Protein: isoform CXE12
Substrates and products: 4-nitrophenyl acetate + H2O -> 4-nitrophenol + acetate; clodinafop-propargyl + H2O -> ? + prop-2-yn-1-ol; methyl-2,4-dichlorophenoxyacetate + H2O -> 2,4-dichlorophenoxyacetic acid + methanol (i.e. 2,4-D-methyl; product: activation of pro-herbicide to phytotoxic acid. Isoform CXE12 is the major carboxyesterase responsible for activation)
Specific activity: 1465 µmol/min/mg
Variants: enzyme knock-out mutant has greatly reduced ability to hydrolyze pro-herbicide methyl-2,4-dichlorophenoxyacetate
Subunits: x * 36600, SDS-PAGE
Molecular weight: 36600 Da (x * 36600, SDS-PAGE)

Maqbool, Q.U.; Johri, S.; Rasool, S.; Riyaz-ul-Hassan, S.; Verma, V.; Nargotra, A.; Koul, S.; Qazi, G.N. Molecular cloning of carboxylesterase gene and biochemical characterization of encoded protein from Bacillus subtilis (RRL BB1) (2006), J. Biotechnol., 125, 1-10.
Organisms: Bacillus subtilis
Protein: Q4PNS3 (enantioselective enzyme estBB1)
Substrates and products: 4-nitrophenyl acetate + H2O -> 4-nitrophenol + acetate (product: 92% of the activity with 4-nitrophenyl butanoate); 4-nitrophenyl butanoate + H2O -> 4-nitrophenol + butanoate; 4-nitrophenyl caproate + H2O -> 4-nitrophenol + caproate (product: 65% of the activity with 4-nitrophenyl butanoate); 4-nitrophenyl caprylate + H2O -> 4-nitrophenol + caprylate (product: 45% of the activity with 4-nitrophenyl butanoate); 4-nitrophenyl laurate + H2O -> 4-nitrophenol + laurate (product: 30-35% of the activity with 4-nitrophenyl butanoate); ethyl 2-hydroxy-4-phenylbutanoate + H2O -> 2-hydroxy-4-phenylbutanoate + ethanol (product: enantiopreference for (S)-isomer with enantiomeric excess of 80%); no substrate: triglycerides with chain length of C8 to C18; triacetin + H2O -> acetic acid + glycerol (about 65% of the activity with tributyrin); tributyrin + H2O -> butanoate + glycerol
Inhibitors (-): Ag+ (1 mM, more than 70% loss of activity); ascorbic acid (1 mM, 40% residual activity); Cu2+ (1 mM, more than 70% loss of activity); Fe2+ (1 mM, more than 70% loss of activity); Fe3+ (1 mM, more than 70% loss of activity); not inhibitory: detergents CHAPS, Tween-20, Triton X-100 at 1%, or EDTA, dithiothreitol, 2-mercaptoethanol; sodium dodecylsulfate (0.1%, strong inhibition); Zn2+ (1 mM, more than 70% loss of activity)
KM: 0.045 mM for 4-nitrophenyl butanoate (pH 7.5, 22°C); 0.077 mM for 4-nitrophenyl caproate (pH 7.5, 22°C); 0.196 mM for Triacetin (pH 7.5, 22°C); 2.22 mM for tributyrin (pH 7.5, 22°C)
Specific activity: 1735 µmol/min/mg (pH 7.5, 22°C)
Subunits: x * 52000, calculated
Molecular weight: 52000 Da (x * 52000, calculated)
pI: 5.2 (calculated)
Thermal stability: 45 °C (sharp decrease in stability above); 50 °C (30 min, complete loss of activity)
Organic solvents: Acetone (20% v/v, 70-80% residual activity, 60% v/v, 45% residual activity); Ethanol (20% v/v, 70-80% residual activity, 60% v/v, almost complete inactivation); Methanol (20% v/v, 70-80% residual activity, 60% v/v, 45% residual activity); propanol (20% v/v, 70-80% residual activity, 60% v/v, almost complete inactivation)
Crystal structure: alignment studies show that enzyme has an alpha/beta hydrolase fold with catalytic triad formed by S190, E305, and H394
Cloning: expression in Escherichia coli
Names used: estBB1

Hyatt, J.L.; Moak, T.; Hatfield, M.J.; Tsurkan, L.; Edwards, C.C.; Wierdl, M.; Danks, M.K.; Wadkins, R.M.; Potter, P.M. Selective inhibition of carboxylesterases by isatins, indole-2,3-diones (2007), J. Med. Chem., 50, 1876-1885.
Organisms: Homo sapiens, Oryctolagus cuniculus
Protein: CES1 (P23141) (isoforms hCE1 and hiCE) [Homo sapiens]; isoform rCE [Oryctolagus cuniculus]
Substrates and products: 2-nitrophenyl acetate + H2O -> 2-nitrophenol + acetate [Oryctolagus cuniculus, Homo sapiens]
Inhibitors (-): 1,1'-ethane-1,2-diylbis(1H-indole-2,3-dione) (comparison with inhibition of human acetyl- and butyrylcholinesterase and rabbit carboxyesterase rCE) [Homo sapiens]; 1,1'-ethane-1,2-diylbis(1H-indole-2,3-dione) (comparison with inhibition of human carboxyesterases hCE1 and hiCE and with acetyl- and butyrylcholinesterase) [Oryctolagus cuniculus]; 1-(2-bromoethyl)-1H-indole-2,3-dione (comparison with inhibition of human acetyl- and butyrylcholinesterase and rabbit carboxyesterase rCE) [Homo sapiens]; 1-(2-bromoethyl)-1H-indole-2,3-dione (comparison with inhibition of human carboxyesterases hCE1 and hiCE and with acetyl- and butyrylcholinesterase) [Oryctolagus cuniculus]; 1-(2-iodoethyl)-1H-indole-2,3-dione (comparison with inhibition of human acetyl- and butyrylcholinesterase and rabbit carboxyesterase rCE) [Homo sapiens]; 1-(2-iodoethyl)-1H-indole-2,3-dione (comparison with inhibition of human carboxyesterases hCE1 and hiCE and with acetyl- and butyrylcholinesterase) [Oryctolagus cuniculus]; 1-(3,4-dichlorobenzyl)-1H-indole-2,3-dione (comparison with inhibition of human acetyl- and butyrylcholinesterase and rabbit carboxyesterase rCE) [Homo sapiens]; 1-(3,4-dichlorobenzyl)-1H-indole-2,3-dione (comparison with inhibition of human carboxyesterases hCE1 and hiCE and with acetyl- and butyrylcholinesterase) [Oryctolagus cuniculus]; 1-(4-(4[(2,3-dioxo-2,3-dihydro-1H-indol-1-yl)methyl]benzyl)benzyl)-1H-indole-2,3-dione (comparison with inhibition of human acetyl- and butyrylcholinesterase and rabbit carboxyesterase rCE) [Homo sapiens]; 1-(4-(4[(2,3-dioxo-2,3-dihydro-1H-indol-1-yl)methyl]benzyl)benzyl)-1H-indole-2,3-dione (comparison with inhibition of human carboxyesterases hCE1 and hiCE and with acetyl- and butyrylcholinesterase) [Oryctolagus cuniculus]; 1-(4-chlorobenzyl)-1H-indole-2,3-dione (comparison with inhibition of human acetyl- and butyrylcholinesterase and rabbit carboxyesterase rCE) [Homo sapiens]; 1-(4-chlorobenzyl)-1H-indole-2,3-dione (comparison with inhibition of human carboxyesterases hCE1 and hiCE and with acetyl- and butyrylcholinesterase) [Oryctolagus cuniculus]; 1-([(2-bromophenyl)amino]methyl)-1H-indole-2,3-dione (comparison with inhibition of human acetyl- and butyrylcholinesterase and rabbit carboxyesterase rCE) [Homo sapiens]; 1-([(2-bromophenyl)amino]methyl)-1H-indole-2,3-dione (comparison with inhibition of human carboxyesterases hCE1 and hiCE and with acetyl- and butyrylcholinesterase) [Oryctolagus cuniculus]; 1-([(4-chlorophenyl)amino]methyl)-1H-indole-2,3-dione (comparison with inhibition of human acetyl- and butyrylcholinesterase and rabbit carboxyesterase rCE) [Homo sapiens]; 1-([(4-chlorophenyl)amino]methyl)-1H-indole-2,3-dione (comparison with inhibition of human carboxyesterases hCE1 and hiCE and with acetyl- and butyrylcholinesterase) [Oryctolagus cuniculus]; 1-benzyl-1H-indole-2,3-dione (comparison with inhibition of human acetyl- and butyrylcholinesterase and rabbit carboxyesterase rCE) [Homo sapiens]; 1-benzyl-1H-indole-2,3-dione (comparison with inhibition of human carboxyesterases hCE1 and hiCE and with acetyl- and butyrylcholinesterase) [Oryctolagus cuniculus]; 1-dodecyl-1H-indole-2,3-dione (comparison with inhibition of human acetyl- and butyrylcholinesterase and rabbit carboxyesterase rCE) [Homo sapiens]; 1-dodecyl-1H-indole-2,3-dione (comparison with inhibition of human carboxyesterases hCE1 and hiCE and with acetyl- and butyrylcholinesterase) [Oryctolagus cuniculus]; 1-hexadecyl-1H-indole-2,3-dione (comparison with inhibition of human acetyl- and butyrylcholinesterase and rabbit carboxyesterase rCE) [Homo sapiens]; 1-hexadecyl-1H-indole-2,3-dione (comparison with inhibition of human carboxyesterases hCE1 and hiCE and with acetyl- and butyrylcholinesterase) [Oryctolagus cuniculus]; 1-phenyl-1H-indole-2,3-dione (comparison with inhibition of human acetyl- and butyrylcholinesterase and rabbit carboxyesterase rCE) [Homo sapiens]; 1-phenyl-1H-indole-2,3-dione (comparison with inhibition of human carboxyesterases hCE1 and hiCE and with acetyl- and butyrylcholinesterase) [Oryctolagus cuniculus]
Inhibitors (-): 1-[(2-naphthylamino)methyl]-1H-indole-2,3-dione (comparison with inhibition of human acetyl- and butyrylcholinesterase and rabbit carboxyesterase rCE) [Homo sapiens]; 1-[(2-naphthylamino)methyl]-1H-indole-2,3-dione (comparison with inhibition of human carboxyesterases hCE1 and hiCE and with acetyl- and butyrylcholinesterase) [Oryctolagus cuniculus]; 4,6-dichloro-1H-indole-2,3-dione (comparison with inhibition of human acetyl- and butyrylcholinesterase and rabbit carboxyesterase rCE) [Homo sapiens]; 4,6-dichloro-1H-indole-2,3-dione (comparison with inhibition of human carboxyesterases hCE1 and hiCE and with acetyl- and butyrylcholinesterase) [Oryctolagus cuniculus]; 4,7-dichloro-1H-indole-2,3-dione (comparison with inhibition of human acetyl- and butyrylcholinesterase and rabbit carboxyesterase rCE) [Homo sapiens]; 4,7-dichloro-1H-indole-2,3-dione (comparison with inhibition of human carboxyesterases hCE1 and hiCE and with acetyl- and butyrylcholinesterase) [Oryctolagus cuniculus]; 5-bromo-1-(2-methylprop-2-en-1-yl)-1H-indole-2,3-dione (comparison with inhibition of human acetyl- and butyrylcholinesterase and rabbit carboxyesterase rCE) [Homo sapiens]; 5-bromo-1-(2-methylprop-2-en-1-yl)-1H-indole-2,3-dione (comparison with inhibition of human carboxyesterases hCE1 and hiCE and with acetyl- and butyrylcholinesterase) [Oryctolagus cuniculus]
Ki: 0.000006 mM for 1-(4-(4[(2,3-dioxo-2,3-dihydro-1H-indol-1-yl)methyl]benzyl)benzyl)-1H-indole-2,3-dione [Oryctolagus cuniculus]; 0.000008 mM for 1-(4-(4[(2,3-dioxo-2,3-dihydro-1H-indol-1-yl)methyl]benzyl)benzyl)-1H-indole-2,3-dione (isoform hCE1) [Homo sapiens]; 0.000008 mM for 1-dodecyl-1H-indole-2,3-dione (isoform hiCE) [Homo sapiens]; 0.00001 mM for 1-dodecyl-1H-indole-2,3-dione (isoform hCE1) [Homo sapiens]; 0.00001 mM for 1-(4-(4[(2,3-dioxo-2,3-dihydro-1H-indol-1-yl)methyl]benzyl)benzyl)-1H-indole-2,3-dione (isoform hiCE) [Homo sapiens]; 0.000011 mM for 1-hexadecyl-1H-indole-2,3-dione (isoform hiCE) [Homo sapiens]; 0.000023 mM for 1-phenyl-1H-indole-2,3-dione (isoform hCE1) [Homo sapiens]; 0.000025 mM for 1-(4-chlorobenzyl)-1H-indole-2,3-dione (isoform hCE1) [Homo sapiens]; 0.000031 mM for 1-(3,4-dichlorobenzyl)-1H-indole-2,3-dione (isoform hCE1) [Homo sapiens]; 0.000032 mM for 1-(4-chlorobenzyl)-1H-indole-2,3-dione (isoform hiCE) [Homo sapiens]; 0.000047 mM for 1-([(2-bromophenyl)amino]methyl)-1H-indole-2,3-dione (isoform hiCE) [Homo sapiens]; 0.000065 mM for 1-(3,4-dichlorobenzyl)-1H-indole-2,3-dione [Oryctolagus cuniculus]; 0.000066 mM for 5-bromo-1-(2-methylprop-2-en-1-yl)-1H-indole-2,3-dione (isoform hCE1) [Homo sapiens]; 0.000067 mM for 1-(3,4-dichlorobenzyl)-1H-indole-2,3-dione (isoform hiCE) [Homo sapiens]; 0.000088 mM for 1-dodecyl-1H-indole-2,3-dione [Oryctolagus cuniculus]; 0.00011 mM for 1-[(2-naphthylamino)methyl]-1H-indole-2,3-dione (isoform hiCE) [Homo sapiens]; 0.00013 mM for 5-bromo-1-(2-methylprop-2-en-1-yl)-1H-indole-2,3-dione [Oryctolagus cuniculus]; 0.00013 mM for 1-(2-iodoethyl)-1H-indole-2,3-dione (isoform hCE1) [Homo sapiens]; 0.00016 mM for 1-hexadecyl-1H-indole-2,3-dione (isoform hCE1) [Homo sapiens]; 0.0002 mM for 1-([(4-chlorophenyl)amino]methyl)-1H-indole-2,3-dione (isoform hiCE) [Homo sapiens]; 0.00028 mM for 5-bromo-1-(2-methylprop-2-en-1-yl)-1H-indole-2,3-dione (isoform hiCE) [Homo sapiens]; 0.00029 mM for 1-(2-bromoethyl)-1H-indole-2,3-dione (isoform hCE1) [Homo sapiens]; 0.00041 mM for 4,7-dichloro-1H-indole-2,3-dione [Oryctolagus cuniculus]; 0.00053 mM for 4,6-dichloro-1H-indole-2,3-dione [Oryctolagus cuniculus]; 0.00059 mM for 4,7-dichloro-1H-indole-2,3-dione (isoform hCE1) [Homo sapiens]; 0.00061 mM for 1-phenyl-1H-indole-2,3-dione [Oryctolagus cuniculus]; 0.00061 mM for 1-([(4-chlorophenyl)amino]methyl)-1H-indole-2,3-dione (isoform hCE1) [Homo sapiens]; 0.00062 mM for 4,6-dichloro-1H-indole-2,3-dione (isoform hiCE) [Homo sapiens]; 0.00065 mM for 4,7-dichloro-1H-indole-2,3-dione (isoform hiCE) [Homo sapiens]; 0.00074 mM for 1-(2-iodoethyl)-1H-indole-2,3-dione (isoform hiCE) [Homo sapiens]; 0.00075 mM for 1-(4-chlorobenzyl)-1H-indole-2,3-dione [Oryctolagus cuniculus]; 0.00087 mM for 1-benzyl-1H-indole-2,3-dione (isoform hiCE) [Homo sapiens]; 0.00089 mM for 4,6-dichloro-1H-indole-2,3-dione (isoform hCE1) [Homo sapiens]; 0.00095 mM for 1-phenyl-1H-indole-2,3-dione (isoform hiCE) [Homo sapiens]; 0.00112 mM for 1-([(4-chlorophenyl)amino]methyl)-1H-indole-2,3-dione [Oryctolagus cuniculus]; 0.00115 mM for 1-([(2-bromophenyl)amino]methyl)-1H-indole-2,3-dione [Oryctolagus cuniculus]; 0.00154 mM for 1,1'-ethane-1,2-diylbis(1H-indole-2,3-dione) (isoform hiCE) [Homo sapiens]; 0.00156 mM for 1,1'-ethane-1,2-diylbis(1H-indole-2,3-dione) (isoform hCE1) [Homo sapiens]; 0.00158 mM for 1-(2-bromoethyl)-1H-indole-2,3-dione (isoform hiCE) [Homo sapiens]; 0.0017 mM for 1-benzyl-1H-indole-2,3-dione (isoform hCE1) [Homo sapiens]; 0.00215 mM for 1-(2-iodoethyl)-1H-indole-2,3-dione [Oryctolagus cuniculus]; 0.00515 mM for 1-(2-bromoethyl)-1H-indole-2,3-dione [Oryctolagus cuniculus]; 0.0105 mM for 1,1'-ethane-1,2-diylbis(1H-indole-2,3-dione) [Oryctolagus cuniculus]; 0.019 mM for 1-benzyl-1H-indole-2,3-dione [Oryctolagus cuniculus]; 0.036 mM for 1-([(2-bromophenyl)amino]methyl)-1H-indole-2,3-dione (isoform hCE1) [Homo sapiens]
Source tissue: liver [Oryctolagus cuniculus]
Crystal structure: molecular modeling of istatin analogue inhibitors into crystal structure of isoform hCE1 [Oryctolagus cuniculus, Homo sapiens]
Cloning: expression in sf21 cell [Oryctolagus cuniculus, Homo sapiens]

Barthel, B.L.; Torres, R.C.; Hyatt, J.L.; Edwards, C.C.; Hatfield, M.J.; Potter, P.M.; Koch, T.H. Identification of human intestinal carboxylesterase as the primary enzyme for activation of a doxazolidine carbamate prodrug (2008), J. Med. Chem., 51, 298-304.
Organisms: Homo sapiens
Protein: isoform hiCE
Substrates and products: pentyl PABC-Doxazolidine + H2O -> PABC-Doxazolidine + pentanol
Source tissue: intestine
Cloning: expression in MCF-7 cell and U-373MG glioblastoma cell
Application: medicine (intestinal carboxyesterase is the enzyme that activates doxazolidine carbamate prodrug Pentyl PABC-Doxaz. MCF-7 cells or U-373MG cells overexpressing the enzyme show dramatically reduced IC50 values for Pentyl PABC-Doxaz)

Park, H.; Kim, Y.; Kim, H. Expression and characterization of a new esterase cloned directly from Agrobacterium tumefaciens genome (2006), J. Microbiol. Biotechnol., 16, 145-148.
Organisms: Agrobacterium tumefaciens
Substrates and products: 1-naphthyl acetate + H2O -> 1-naphthol + acetate; 1-naphthyl butanoate + H2O -> 1-naphthol + butanoate; 4-nitrophenyl acetate + H2O -> 4-nitrophenol + acetate; 4-nitrophenyl butanoate + H2O -> 4-nitrophenol + butanoate; 7-amino cephalosporanic acid + H2O -> ?; D-glucose pentaacetate + H2O -> ? + acetate; D-xylose tetraacetate + H2O -> ? + acetate
Inhibitors (-): not inhibitory: Ca2+, EDTA
KM: 0.761 mM for 4-nitrophenyl acetate (pH 7.0, 25°C); 0.86 mM for 4-nitrophenyl butanoate (pH 7.0, 25°C); 1.01 mM for 1-naphthyl acetate (pH 7.0, 25°C); 1.1 mM for 1-naphthyl butanoate (pH 7.0, 25°C); 2.01 mM for D-glucose pentaacetate (pH 7.0, 25°C); 2.16 mM for D-xylose tetraacetate (pH 7.0, 25°C); 3.02 mM for 7-amino cephalosporanic acid (pH 7.0, 25°C)
kcat: 4.22 s-1 for D-glucose pentaacetate (pH 7.0, 25°C); 10.6 s-1 for 4-nitrophenyl butanoate (pH 7.0, 25°C); 11.6 s-1 for 1-naphthyl acetate (pH 7.0, 25°C); 11.8 s-1 for 4-nitrophenyl acetate (pH 7.0, 25°C); 11.8 s-1 for 7-amino cephalosporanic acid (pH 7.0, 25°C); 12.2 s-1 for D-xylose tetraacetate (pH 7.0, 25°C); 18.7 s-1 for 1-naphthyl butanoate (pH 7.0, 25°C)
pH optimum: 8
Temperature optimum: 45 °C
pH stability: 5-9
Thermal stability: 40 °C (stable up to)
Cloning: expression in Escherichia coli, His-tag

Bencharit, S.; Edwards, C.C.; Morton, C.L.; Howard-Williams, E.L.; Kuhn, P.; Potter, P.M.; Redinbo, M.R. Multisite promiscuity in the processing of endogenous substrates by human carboxylesterase 1 (2006), J. Mol. Biol., 363, 201-214.
Organisms: Homo sapiens
Protein: isoform hCE1
Post-translational modification: glycoprotein (crystallization data, high-mannose N-linked glycosylation at N79)
Crystal structure: in complex with coenzyme A, palmitate, cholate and taurocholate. Enzyme contains two additional ligand binding sites, each exhibiting relatively non-specific ligand binding properties. Catalytic triad is formed by residues S221, H468 and E354

Liu, P.; Ewis, H.E.; Tai, P.C.; Lu, C.D.; Weber, I.T. Crystal structure of the Geobacillus stearothermophilus carboxylesterase Est55 and its activation of prodrug CPT-11 (2007), J. Mol. Biol., 367, 212-223.
Organisms: Geobacillus stearothermophilus
Protein: isoform Est55
Substrates and products: 4-nitrophenyl butanoate + H2O -> 4-nitrophenol + butanoate; 7-ethyl-10-[4-(1-piperidino)-1-piperidino] carbonyloxycamptothecin + H2O -> 7-ethyl-10-hydroxycampothecin + ? (i.e. irinotecan, CPT-11, prodrug; product: i.e. SN-38, topoisomerase inhibitor used in cancer therapy)
KM: 0.0186 mM for 7-ethyl-10-[4-(1-piperidino)-1-piperidino] carbonyloxycamptothecin (wild-type, pH 8.5); 0.0206 mM for 7-ethyl-10-[4-(1-piperidino)-1-piperidino] carbonyloxycamptothecin (mutant C408P, pH 8.5); 0.0223 mM for 7-ethyl-10-[4-(1-piperidino)-1-piperidino] carbonyloxycamptothecin (mutant C408V, pH 8.5); 0.0224 mM for 7-ethyl-10-[4-(1-piperidino)-1-piperidino] carbonyloxycamptothecin (mutant C408G, pH 8.5); 0.0231 mM for 4-nitrophenyl butanoate (mutant C408G, pH 8.5); 0.0242 mM for 4-nitrophenyl butanoate (wild-type, pH 8.5); 0.026 mM for 4-nitrophenyl butanoate (mutant C408P, pH 8.5); 0.0283 mM for 4-nitrophenyl butanoate (mutant C408V, pH 8.5); 0.0328 mM for 4-nitrophenyl butanoate (mutant C408A, pH 8.5); 0.0453 mM for 7-ethyl-10-[4-(1-piperidino)-1-piperidino] carbonyloxycamptothecin (mutant C408A, pH 8.5); 0.0971 mM for 4-nitrophenyl butanoate (mutant C408S, pH 8.5)
kcat: 0.000022 s-1 for 4-nitrophenyl butanoate (mutant C408G, pH 8.5); 0.000065 s-1 for 4-nitrophenyl butanoate (mutant C408P, pH 8.5); 0.000079 s-1 for 4-nitrophenyl butanoate (wild-type, pH 8.5); 0.000107 s-1 for 4-nitrophenyl butanoate (mutant C408V, pH 8.5); 0.000127 s-1 for 4-nitrophenyl butanoate (mutant C408S, pH 8.5); 0.000137 s-1 for 4-nitrophenyl butanoate (mutant C408A, pH 8.5)
Variants: C408A (kinetics similar to wild-type); C408G (4fold decrease in kcat value); C408P (kinetics similar to wild-type); C408S (4fold increase in Km value); C408V (kinetics similar to wild-type)
Crystal structure: at 2.0 and 1.58 A resolution. Enzyme folds into a catalytic domain, an alpha/beta domain and a regulatory domain. Residue C408 adjacent to the active site is triply oxidized and may have a regulatory role
Application: medicine (enzyme can activate prodrug 7-ethyl-10-[4-(1-piperidino)-1-piperidino] carbonyloxycamptothecin to give 7-ethyl-10-hydroxycampothecin, i.e. SN-38, a topoisomerase inhibitor used in cancer therapy)

Schiel, M.A.; Green, S.L.; Davis, W.I.; Sanghani, P.C.; Bosron, W.F.; Sanghani, S.P. Expression and characterization of a human carboxylesterase 2 splice variant (2007), J. Pharmacol. Exp. Ther., 323, 94-101.
Organisms: Homo sapiens
Protein: isoform CES2, several splice variants
Substrates and products: 4-methylumbelliferyl acetate + H2O -> 4-methylumbelliferone + acetate; 7-ethyl-10-[4-(1-piperidino)-1-piperidino] carbonyloxycamptothecin + H2O -> 7-ethyl-10-hydroxycampothecin + ? (i.e. irinotecan, CPT-11, prodrug; product: i.e. SN-38, topoisomerase inhibitor used in cancer therapy)
Source tissue: colon
Variants: DELTA458-473 (inactive splice variant of isoform CES2, lacks activity against 4-methylumbelliferyl acetate and 7-ethyl-10-[4-(1-piperidino)-1-piperidino] carbonyloxycamptothecin and accounts for about 6% of total isoform transcripts in colon tissue)